Functional roles, each with the reactions it catalyses.

Hydroxyacylglutathione hydrolase (EC 3.1.2.6)
  rxn01274: H2O + (R)-S-Lactoylglutathione => GSH + H+ + D-Lactate

These steps belong to the SEED subsystem CBSS-228410.1.peg.134.
Class: Clustering-based subsystems